Pathway: lipoprotein biosynthesis (diacylglyceryl transfer)
Organism: Campylobacter lari (strain RM2100 / D67 / ATCC BAA-1060)

Class: Protein modification

Member: Phosphatidylglycerol--prolipoprotein diacylglyceryl transferase, gene lgt (Cla_0332), UniProt B9KF57, EC 2.5.1.145
  L-cysteinyl-[prolipoprotein] + a 1,2-diacyl-sn-glycero-3-phospho-(1'-sn-glycerol) = an S-1,2-diacyl-sn-glyceryl-L-cysteinyl-[prolipoprotein] + sn-glycerol 1-phosphate + H(+) [RHEA:56712]
  Location: Cell inner membrane; Multi-pass membrane protein
  Function: Catalyzes the transfer of the diacylglyceryl group from phosphatidylglycerol to the sulfhydryl group of the N-terminal cysteine of a prolipoprotein, the first step in the formation of mature lipoproteins.
  Evidence for the pathway: by sequence model
